Signed pathway graph from NCI-PID. Organism: Homo sapiens.

- GTP activates or gives rise to (+) CDC42/GTP; PAK1; Rap1/GTP; RAB5/GTP; ARF6/GTP; HRAS/GTP; GDP; RhoA/GTP
- PI-4-5-P2 activates or gives rise to (+) PI-3-4-5-P3; IP3; DAG
- IP3 activates or gives rise to (+) Ca2+
- AKT1S1 is released or formed from mTORC1/PRAS40/DEPTOR
- DEPTOR is released or formed from mTORC1/PRAS40/DEPTOR
- ARF6/GDP activates or gives rise to (+) GDP; ARF6/GTP
- CDC42/GDP activates or gives rise to (+) GDP; CDC42/GTP
- E-cadherin/beta catenin/alpha catenin/Par3 is a complex of E-cadherin/beta catenin/alpha cateninNUMB/Par3/Par6/Atypical PKCs
- HRAS/GDP activates or gives rise to (+) GDP; HRAS/GTP
- CTNNB1 is released or formed from HGF, MET/beta catenin
- RAB5/GDP activates or gives rise to (+) GDP; RAB5/GTP
- RAC1/GDP activates or gives rise to (+) GDP; PAK1
- RAP1/GDP activates or gives rise to (+) GDP; Rap1/GTP
- RhoA/GDP activates or gives rise to (+) GDP; RhoA/GTP
- CRK is released or formed from p130 Cas/Crk
- AKT1-2 activates or gives rise to (+) AKT1-2-active
- CBL(dimer) activates or gives rise to (+) HGF(dimer)/MET(dimer)
- CIN85/Endophilin/CBL activates or gives rise to (+) HGF(dimer)/MET(dimer)
- ERK1-2 activates or gives rise to (+) ERK1-2-active
- HGS activates or gives rise to (+) HGF(dimer)/MET(dimer)
- KPNB1 activates or gives rise to (+) HGF(dimer)/MET(dimer)
- MEK1-2 activates or gives rise to (+) MEK1-2-active
- PTPN1 activates or gives rise to (+) HGF(dimer)/MET(dimer)
- PTPRJ activates or gives rise to (+) HGF(dimer)/MET(dimer)
- TCPTP p45 activates or gives rise to (+) HGF(dimer)/MET(dimer)
- receptor internalization activates or gives rise to (+) E-cadherin/beta catenin/alpha catenin
- HGF(dimer)/MET(dimer) is a complex of MET/beta catenin, HGF, MET
- HGF(dimer)/MET(dimer) activates or gives rise to (+) CDC42/GTP; PLCG1; SRC; HGF(dimer)/MET(dimer)
- HGF(dimer)/MET(dimer) promotes (+) positive regulation of tyrosine phosphorylation of STAT protein (process); degradation (process)
- HGF(dimer)/MET(dimer)/p52 SHC is a complex of p52 SHC, HGF(dimer)/MET(dimer)
- HGF(dimer)/MET(dimer)/p52 SHC/GRB2/SOS1 is a complex of GRB2/SOS1, HGF(dimer)/MET(dimer)/p52 SHC
- HGF(dimer)/MET(dimer)/p52 SHC/GRB2/SOS1 activates or gives rise to (+) HRAS/GTP
- HGF(dimer)/MET(dimer)/GRB2/SOS1 is a complex of MET/MUC20, GRB2/SOS1, HGF(dimer)/MET(dimer)
- HGF(dimer)/MET(dimer)/GRB2/SOS1 activates or gives rise to (+) HRAS/GTP
- HGF(dimer)/MET(dimer)/RANBP9/SOS1 is a complex of RANBP10, RANBP9/SOS1, HGF(dimer)/MET(dimer)
- HGF(dimer)/MET(dimer)/RANBP9/SOS1 activates or gives rise to (+) HRAS/GTP
- HGF(dimer)/MET(dimer)/RANBP10 is a complex of RANBP10, RANBP9/SOS1, HGF(dimer)/MET(dimer)
- SRC activates or gives rise to (+) HGF(dimer)/MET(dimer)/GAB1; PXN; FAK
- NUMB/Atypical PKCs/Par6 is a complex of SRC, E-cadherin/beta catenin/alpha cateninNUMB/Par3/Par6/Atypical PKCs
- HGF(dimer)/MET(dimer)/SHIP is a complex of HGF(dimer)/MET(dimer), SHIP
- HGF(dimer)/MET(dimer)/GRB2/GAB1 is a complex of GRB2/GAB1, HGF(dimer)/MET(dimer)
- HGF(dimer)/MET(dimer)/GRB2/GAB1/SHP2 is a complex of SHP2, HGF(dimer)/MET(dimer)/GRB2/GAB1
- HGF(dimer)/MET(dimer)/GRB2/GAB1/SHP2 activates or gives rise to (+) ERK1-2-active
- HGF(dimer)/MET(dimer)/GRB2 is a complex of GRB2, HGF(dimer)/MET(dimer)
- HGF(dimer)/MET(dimer)/GRB2/EPS15 is a complex of EPS15, HGF(dimer)/MET(dimer)/GRB2
- HGF(dimer)/MET(dimer)/SHIP2 is a complex of HGF(dimer)/MET(dimer), INPPL1
- HGF(dimer)/MET(dimer)/GAB2 is a complex of GAB2, HGF(dimer)/MET(dimer)
- HGF(dimer)/MET(dimer)/GAB1/N-WASP is a complex of GAB1/N-WASP, HGF(dimer)/MET(dimer)
- HGF(dimer)/MET(dimer)/GAB1/N-WASP/NCK1-2 is a complex of NCK1-2, HGF(dimer)/MET(dimer)/GAB1/N-WASP
- HGF(dimer)/MET(dimer)/GAB1/N-WASP/NCK1-2 activates or gives rise to (+) Arp2/3 complex
- Arp2/3 complex promotes (+) ruffle organization (process)
- p130 Cas is released or formed from HGF(dimer)/MET(dimer), p130 Cas/Crk
- CDC42/GTP activates or gives rise to (+) PAK1; PAK2; MEKK1
- HRAS/GTP activates or gives rise to (+) PI3K; RAF1; RIN2
- RIN2 activates or gives rise to (+) RAB5/GTP
- RAB5/GTP activates or gives rise to (+) E-cadherin/beta catenin/alpha catenin
- RAF1 activates or gives rise to (+) MEK1-2-active
- RAF1 promotes (+) positive regulation of NF-kappaB transcription factor activity (process)
- MEK1-2-active activates or gives rise to (+) ERK1-2-active
- ERK1-2-active activates or gives rise to (+) FAK; HGF(dimer)/MET(dimer)/GAB1; ETS1; PXN
- ERK1-2-active activates transcription of (+) EGR1
- PXN activates or gives rise to (+) FAK
- FAK activates or gives rise to (+) PI3K
- FAK/GRB2/SOS1 is a complex of GRB2/SOS1, FAK
- FAK/GRB2/SOS1 activates or gives rise to (+) HRAS/GTP
- PI3K activates or gives rise to (+) PAK1; PI-3-4-5-P3; ARF6/GTP; RhoA/GTP
- PI-3-4-5-P3 activates or gives rise to (+) GAB1; PDPK1
- PDPK1 activates or gives rise to (+) AKT1-2-active
- AKT1-2-active activates or gives rise to (+) BAD
- BAD suppresses (-) apoptosis (process)
- mTORC1 is a complex of AKT1-2-active, mTORC1/PRAS40/DEPTOR
- mTORC1 activates or gives rise to (+) 4E-BP1/eIF4E
- 4E-BP1/eIF4E activates or gives rise to (+) 4E-BP1/eIF4E
- 4E-BP1/eIF4E promotes (+) translational initiation (process)
- GAB1 activates or gives rise to (+) HGF(dimer)/MET(dimer)
- APC/ASEF is a complex of PI-3-4-5-P3, ARHGEF4, APC
- APC/ASEF activates or gives rise to (+) PAK1
- PAK1 activates or gives rise to (+) PAK1; MEKK1; PAK2
- PAK1 inhibits (-) RhoA/GTP
- PAK1 promotes (+) lamellipodium assembly (process)
- MEKK1 activates or gives rise to (+) MAP2K4
- MAP2K4 activates or gives rise to (+) MAPK8
- HGF(dimer)/MET(dimer)/GAB1 is a complex of GAB1, HGF(dimer)/MET(dimer)
- HGF(dimer)/MET(dimer)/GAB1 activates or gives rise to (+) PI3K; HGF(dimer)/MET(dimer)/GAB1; PLCG1
- HGF(dimer)/MET(dimer)/GAB1/CRKL is a complex of CRKL, HGF(dimer)/MET(dimer)/GAB1
- HGF(dimer)/MET(dimer)/GAB1/CRKL activates or gives rise to (+) RAPGEF1
- RAPGEF1 activates or gives rise to (+) Rap1/GTP
- PLCG1 activates or gives rise to (+) DAG
- HGF(dimer)/MET(dimer)/GAB1/PAK4 is a complex of PAK4, HGF(dimer)/MET(dimer)/GAB1
- HGF(dimer)/MET(dimer)/GAB1/SHP2 is a complex of SHP2, HGF(dimer)/MET(dimer)/GAB1
- HGF(dimer)/MET(dimer)/GAB1/SHP2 activates or gives rise to (+) ERK1-2-active
- HGF(dimer)/MET(dimer)/GAB1/SHP2 inhibits (-) HGF(dimer)/MET(dimer)/GAB1
- HGF(dimer)/MET(dimer)/GAB1/CRK is a complex of CRK, HGF(dimer)/MET(dimer)/GAB1
- HGF(dimer)/MET(dimer)/GAB1/CRK activates or gives rise to (+) MAPK8
- MAPK8 activates or gives rise to (+) JUN
- EGR1 activates transcription of (+) SNAI1
- SNAI1 represses transcription of (-) EGR1

Genes (49): AKT1S1, APC, ARF6, ARHGEF4, BAD, CBL, CDC42, CRK, CRKL, CTNNB1, DEPTOR, EGR1, EPS15, ETS1, GAB1, GAB2, GRB2, HGF, HGS, HRAS, INPP5D, INPPL1, JUN, KPNB1, MAP2K4, MAP3K1, MAPK8, MET, MUC20, NUMB, PAK1, PAK2, PAK4, PDPK1, PLCG1, PTK2, PTPN1, PTPN11, PTPRJ, PXN, RAC1, RAF1, RANBP10, RANBP9, RAPGEF1, RIN2, SNAI1, SOS1, SRC

Pathway: Signaling events mediated by Hepatocyte Growth Factor Receptor (c-Met)